MNXR151136: caspase-9

Reaction: a caspase-9 substrate (MNXM1089709) + H2O (WATER) = L-asparto group (MNXM59320) + N-terminal L-alpha-amino-acid residue (MNXM729029)
Not balanced or not checked.
Compounds:
- a caspase-9 substrate (MNXM1089709; metacycM:Caspase-9-Substrates), C6H6N2O4*3, charge -1, SMILES [*]N[C@@H](CC(=O)[O-])C(=O)N[C@@H]([*])C([*])=O
- H2O (WATER; mnx:WATER), H2O, charge 0, SMILES [H]O[H]
- L-asparto group (MNXM59320; chebi:32465), C4H6NO4*, charge 0, SMILES [*]N[C@@H](CC(=O)O)C(=O)O
- N-terminal L-alpha-amino-acid residue (MNXM729029; chebi:78597), C2H4NO*2, charge 1, SMILES [*]C(=O)[C@H]([*])[NH3+]
EC numbers: 3.4.22.62 (caspase-9)

The same reaction in each source database:
- MetaCyc 3.4.22.62-RXN: a caspase-9 substrate + H2O => a peptide with a C-terminal L-aspartate + a peptide
